Fanci (MGI:MGI:2384790)
Organism: Mus musculus
Type: Gene Ontology causal activity model

Annotated activities:
- Fanci acts causally upstream of or within positive regulation of protein ubiquitination [sequence orthology: PMID 18931676]
Other statements:
- Fanci (part of Fanconi anaemia nuclear complex) [sequence orthology: PMID 18931676]